Organism: Homo sapiens

Regulation collected from pathway and interaction resources:
- DMXL2 (DmX-like protein 2) activates [this gene product] [SIGNOR; PMID 11809763]
- PIDD1 (PIDD1 alternative open reading frame protein) acts on [this gene product] [HPRD, SPIKE, Wang; PMID 10825539]
- PIDD1 (p53-induced death domain-containing protein 1) acts on [this gene product] [HPRD, SPIKE, Wang; PMID 10825539]
- Binding partners, no direction known: BAG4 [Cui2007, Wang]; [this gene product] [HPRD, NetPath; PMID 10825539, 9115275]; PTPRN [HPRD, Lit-BM-17, SPIKE; PMID 16273344]; TNFRSF1A [Cui2007, HPRD, NetPath, SPIKE, Wang; PMID 9115275, 12517920]; TRADD [Cui2007, Wang]; YWHAZ [HINT, Lit-BM-17, SPIKE; PMID 16959763, 20936779]

Intercellular roles and location: intracellular, plasma membrane, transmembrane
NetPath pathways: Thymic stromal lymphopoietin (TSLP); Tumor necrosis factor (TNF) alpha

Target: MADD
Identifier: Q8WXG6
Protein name: MAP kinase-activating death domain protein